Curated chemical-gene interactions, Comparative Toxicogenomics Database
Organism: Mus musculus

Interactions in context:
- Cocaine promotes the reaction [PPP1R1B protein results in increased abundance of the compound] (PMID 10516482)
- UCN2 protein results in increased abundance of the compound (PMID 16330704)

Compound: Adrenocorticotropic Hormone (MeSH D000324)
